A KEGG ortholog group

[Pathways]
  RNA polymerase (map03020)

[Functional classification]
  KEGG Orthology (KO) > Brite Hierarchies > Protein families: genetic information processing > Transcription machinery
  Enzymes > 2. Transferases > 2.7  Transferring phosphorus-containing groups > 2.7.7  Nucleotidyltransferases > 2.7.7.6  DNA-directed RNA polymerase
  Transcription machinery > Prokaryotic type > Archaeal type > RNA polymerase > Core subunits
  RNA polymerases [br01611.html] > RNA polymerases in prokaryotes and eukaryotes

The ortholog described above: DNA-directed RNA polymerase subunit H
KEGG ortholog K03053
Symbol: rpoH
EC: 2.7.7.6

[Cross-references]
  COG: COG2012
  GO: 0003899

[References]
  Klenk HP et al. Component H of the DNA-dependent RNA polymerases of Archaea is homologous to a subunit shared by the three eucaryal nuclear RNA polymerases. Proc Natl Acad Sci U S A 89:407-10 (1992) PMID:1729711
  Hirata A and Murakami KS. Archaeal RNA polymerase. Curr Opin Struct Biol 19:724-31 (2009) doi:10.1016/j.sbi.2009.10.006
